MNXR122903: RXN-9619.c

Reaction: S-adenosyl-L-homocysteine + H(+) + (8Z,11Z)-5-(pentadeca- 8,11,14-trien-1-yl)resorcinol-3-methyl ether = S-adenosyl-L-methionine + (8Z,11Z)-5-(pentadeca-8,11,14-trien-1-yl)resorcinol
Mass and charge balanced.
Compounds:
- S-adenosyl-L-homocysteine (MNXM1102167; chebi:57856), C14H20N6O5S, charge 0, SMILES NC1=NC=NC2=C1N=CN2[C@@H]1O[C@H](CSCC[C@H]([NH3+])C(=O)[O-])[C@@H](O)[C@H]1O
- H(+) (MNXM1; mnx:PROTON), H, charge 1, SMILES [H+]
- (8Z,11Z)-5-(pentadeca- 8,11,14-trien-1-yl)resorcinol-3-methyl ether (MNXM5550; chebi:52681), C22H32O2, charge 0, SMILES C=CC/C=C\C/C=C\CCCCCCCC1=CC(O)=CC(OC)=C1
- S-adenosyl-L-methionine (MNXM1363767; chebi:59789), C15H23N6O5S, charge 1, SMILES C[S+](CC[C@H]([NH3+])C(=O)[O-])C[C@H]1O[C@@H](N2C=NC3=C2N=CN=C3N)[C@H](O)[C@@H]1O
- (8Z,11Z)-5-(pentadeca-8,11,14-trien-1-yl)resorcinol (MNXM5380; chebi:52680), C21H30O2, charge 0, SMILES C=CC/C=C\C/C=C\CCCCCCCC1=CC(O)=CC(O)=C1
EC numbers: 2.1.1; 2.1.1.-; 2.1.1.n7 (5-pentadecatrienyl resorcinol O-methyltransferase)

The same reaction in each source database:
- MetaCyc RXN-9619: S-adenosyl-L-methionine + 5-pentadecatrienyl resorcinol => H+ + 5-pentadecatrienyl resorcinol-3-methyl ether + S-adenosyl-L-homocysteine
- Rhea 26325: (8Z,11Z)-5-(pentadeca-8,11,14-trien-1-yl)resorcinol + S-adenosyl-L-methionine = (8Z,11Z)-5-(pentadeca- 8,11,14-trien-1-yl)resorcinol-3-methyl ether + S-adenosyl-L-homocysteine + H(+)
- ModelSEED rxn25706 (RXN-9619.c): S-Adenosyl-L-methionine + 5-pentadecatrienyl resorcinol = S-Adenosyl-homocysteine + H+ + 5-pentadecatrienyl resorcinol-3-methyl ether
